A pathway in Homo sapiens.

Interactions:
- 7-Dehydrocholesterol => Vitamin D3 (catalysed by Sunlight)
- Vitamin D3 is linked to Vitamin D3
- Vitamin D3 => 25(OH)D3 (catalysed by CYP27A1)
- 25(OH)D3 => 1,25-(OH)2D3 (catalysed by CYP27B1)
- 1,25-(OH)2D3 binds VDR:1,25-(OH)2D3 complex
- VDR:1,25-(OH)2D3 complex -> VDR:1,25-(OH)2D3:RXRA complex
- VDR:1,25-(OH)2D3:RXRA complex binds VDRE [nucleus]
- VDRE [nucleus] -| (Inflammatory cytokines, TPH1, CACNA1C (CACNA1C-IT2))
- VDRE [nucleus] stimulates (KDM1B, KDM3A, KDM6B, KDM1A)
- VDRE [nucleus] stimulates (TPH2, PVALB, SLC8A1, Calbindin (CALB1), NFE2L2, PMCA)
- VDRE [nucleus] drives transcription or translation of VDR target genes [nucleus]
- Ketamine -| GRIN2B:GRIN2D:GRIN2C:GRIN1:GRIN2A complex
- GRIN2B:GRIN2D:GRIN2C:GRIN1:GRIN2A complex -> Ca²⁺
- Ca²⁺ -> mitochondria
- Ca²⁺ binds Calbindin (CALB1):Ca²⁺ complex
- Ca²⁺ -> Calcium pump
- Ca²⁺ is linked to Depression
- Calcium pump -> Ca²⁺ [ER]
- Ca²⁺ [ER] -> (ITPR3, ITPR1, ITPR2)
- (ITPR3, ITPR1, ITPR2) -> Ca²⁺
- Glutamate stimulates GRIN2B:GRIN2D:GRIN2C:GRIN1:GRIN2A complex
- Glutamate stimulates GRM5
- GRM5 is linked to PLC
- Ca²⁺ -> GRIN2B:GRIN2D:GRIN2C:GRIN1:GRIN2A complex
- Ca²⁺ -> CACNA1C (CACNA1C-IT2)
- CACNA1C (CACNA1C-IT2) -> Ca²⁺
- Acetylcholine stimulates CHRM1
- CHRM1 is linked to PLC
- Na⁺ -> SLC8A1
- SLC8A1 -> Ca²⁺
- SLC8A1 -> Na⁺
- (KCNQ2, KCNQ3) is linked to PIP2
- PIP2 => Inositol 1,4,5-trisphosphate + Diacylglycerol (catalysed by PLC)
- Inositol 1,4,5-trisphosphate stimulates (ITPR3, ITPR1, ITPR2)
- Ca²⁺ -> (ATP2B4, ATP2B3, ATP2B2, ATP2B1)
- Ca²⁺ -> SLC8A1
- (ATP2B4, ATP2B3, ATP2B2, ATP2B1) -> Ca²⁺
- Open -> K⁺
- RXRA binds VDR:1,25-(OH)2D3 complex (PMID 31867158)
- Li⁺ -| Inositol 1,4,5-trisphosphate
- VDR stimulates mitochondria
- BCL2 -| (ITPR3, ITPR1, ITPR2)
- Superoxide [mitochondria] => H2O2
- H2O2 stimulates (ITPR3, ITPR1, ITPR2)
- NFE2L2 [nucleus] -> NFE2L2 [nucleus]
- NFE2L2 [nucleus] binds ARE [nucleus]
- ARE [nucleus] drives transcription or translation of Antioxidant genes [nucleus]
- ARE (NFE2L2) stimulates (GGT1, G6PD, GSR, GPX, GCLC)
- (GGT1, G6PD, GSR, GPX, GCLC) -| H2O2

Genes and proteins (37): GGT1, RXRA, ATP2B4, ATP2B3, ITPR3, G6PD, KDM1B, GSR, GPX, CHRM1, KDM3A, GCLC, TPH2, GRIN2B, KDM6B, GRIN2D, ITPR1, CALB1, ATP2B2, PVALB, GRIN2C, TPH1, GRIN1, KDM1A, ITPR2, ATP2B1, CYP27A1, GRM5, GRIN2A, KCNQ2, VDR, KCNQ3, SLC8A1, BCL2, CYP27B1, NFE2L2, CACNA1C-IT2

Metabolites: Inositol 1,4,5-trisphosphate, Ketamine, Diacylglycerol, Glutamate, Acetylcholine, PIP2, H2O2, Na⁺, Superoxide, 25(OH)D3, Vitamin D3, K⁺, Ca²⁺, Li⁺, 7-Dehydrocholesterol, 1,25-(OH)2D3

This is the pathway: Vitamin D-sensitive calcium signaling in depression
Organism: Homo sapiens. WikiPathways WP4698.
Classified as: altered calcium/calcium-mediated signaling pathway; neuron; hepatocyte; epidermal cell; mental depression

Depression has been linked to (lack of) sunlight exposure and raised intracellular calcium levels. In this pathway, the role of the vitamin D pathway in calcium signaling in depression is shown. Active 1,25-dihydroxy-vitamin D3 is formed from 7-dehydrocholesterol by multiple conversion steps. It associates with RXR and VDR in the nucleus, which stimulates transcription of VDR target genes, resulting in lower intracellular calcium levels. Less sunlight exposure results in lower 1,25-dihydroxyvitamin D3 levels and therefore higher calcium levels.

Linked pathways: Vitamin D pathway
Diagram labels: Skin; Hepatocyte; Hyperpolarization; Depolarization; M-current; Shut; NMDA receptor; Demethylases; InsP3R; Nucleus; Endoplasmic reticulum; Neuron
Notes on components:
- Inflammatory cytokines: See https://en.wikipedia.org/wiki/Inflammatory_cytokine
- PLC: Assumed to be Phospholipase C
- PMCA: Plasma membrane Ca2+-ATPases (PMCAs)
Literature for components:
- PMCA: PMID 30190470
References:
- Gong D et al. (2018) Structure of the human plasma membrane Ca(2+)-ATPase 1 in complex with its obligatory subunit neuroplastin. Nat Commun. PMID 30190470
- Xuan Qin et al. (2019) Role of vitamin D receptor in the regulation of CYP3A gene expression Acta Pharmaceutica Sinica B. PMID 31867158
- Berridge MJ (2017) Vitamin D and Depression: Cellular and Regulatory Mechanisms. Pharmacol Rev. PMID 28202503